benzoylhypaconine
Homo sapiens, Comparative Toxicogenomics Database, MeSH C479202

Interactions in context:
- ABCB1 protein results in increased transport of benzoylhypaconine (PMID 23200901)
- [Cyclosporine results in decreased activity of ABCB1 protein] which results in decreased transport of benzoylhypaconine (PMID 23200901)
- [Verapamil results in decreased activity of ABCB1 protein] which results in decreased transport of benzoylhypaconine (PMID 23200901)
- [verlukast results in decreased activity of ABCC2 protein] which results in decreased transport of benzoylhypaconine (PMID 23200901)
- [3-(6-isobutyl-9-methoxy-1,4-dioxo-1,2,3,4,6,7,12,12a-octahydropyrazino(1',2'-1,6)pyrido(3,4-b)indol-3-yl)propionic acid tert-butyl ester results in decreased activity of ABCG2 protein] which results in decreased transport of benzoylhypaconine (PMID 23200901)
